Nucleoside and Nucleotide Degradation

ModelSEED biochemistry holds 131 reactions in this class.

Broader classes: Degradation/Utilization/Assimilation

Narrower classes: Adenosine Nucleotide Degradation; Guanosine Nucleotide Degradation; L-serine Degradation; Purine Nucleotide Degradation; Pyrimidine Deoxyribonucleoside Degradation; Pyrimidine Nucleobase Degradation; Pyrimidine Nucleotide Degradation; Pyrimidine Ribonucleoside Degradation; S-methyl-5'-thioadenosine Degradation; S-methyl-5-thio-α-D-ribose 1-phosphate degradation; Uracil Degradation; UTP and CTP Dephosphorylation

Pathways whose reactions all fall in this class (45):
- 2'-deoxy-α-D-ribose 1-phosphate degradation (3 reactions)
- acetate and ATP formation from acetyl-CoA I (2 reactions)
- adenosine nucleotides degradation I (12 reactions)
- adenosine nucleotides degradation II (5 reactions)
- adenosine nucleotides degradation III (1 reactions)
- formate oxidation to CO2 (1 reactions)
- glycine biosynthesis I (2 reactions)
- glycine degradation (Stickland reaction) (3 reactions)
- guanosine nucleotides degradation I (6 reactions)
- guanosine nucleotides degradation II (6 reactions)
- guanosine nucleotides degradation III (4 reactions)
- inosine 5'-phosphate degradation (4 reactions)
- L-serine degradation (3 reactions)
- nucleoside and nucleotide degradation (archaea) (10 reactions)
- pseudouridine degradation (2 reactions)
- purine deoxyribonucleosides degradation I (7 reactions)
- purine deoxyribonucleosides degradation II (5 reactions)
- purine nucleobases degradation I (anaerobic) (24 reactions)
- purine nucleobases degradation II (anaerobic) (33 reactions)
- purine nucleotides degradation I (plants) (18 reactions)
- purine nucleotides degradation II (aerobic) (11 reactions)
- purine ribonucleosides degradation (6 reactions)
- pyrimidine deoxyribonucleosides degradation (5 reactions)
- pyrimidine deoxyribonucleotides dephosphorylation (3 reactions)
- pyrimidine ribonucleosides degradation (2 reactions)
- pyrimidine ribonucleosides salvage II (4 reactions)
- pyrimidine ribonucleosides salvage III (4 reactions)
- pyruvate fermentation to acetate I (4 reactions)
- pyruvate fermentation to acetate VII (4 reactions)
- S-methyl-5'-thioadenosine degradation I (2 reactions)
- S-methyl-5'-thioadenosine degradation II (1 reactions)
- S-methyl-5'-thioadenosine degradation III (2 reactions)
- S-methyl-5'-thioadenosine degradation IV (1 reactions)
- S-methyl-5-thio-α-D-ribose 1-phosphate degradation I (6 reactions)
- S-methyl-5-thio-α-D-ribose 1-phosphate degradation II (4 reactions)
- superpathway of guanosine nucleotides degradation (plants) (10 reactions)
- superpathway of purine deoxyribonucleosides degradation (10 reactions)
- superpathway of pyrimidine deoxyribonucleosides degradation (8 reactions)
- superpathway of pyrimidine ribonucleosides degradation (5 reactions)
- thymine degradation (3 reactions)
- uracil degradation I (reductive) (3 reactions)
- uracil degradation II (oxidative) (3 reactions)
- uracil degradation III (6 reactions)
- UTP and CTP dephosphorylation I (5 reactions)
- UTP and CTP dephosphorylation II (3 reactions)